References for The Proteobacterial Outer Membrane Porin, NilB (NilB) Family (TC 1.B.92)

Bhasin, A., J.M. Chaston, and H. Goodrich-Blair. (2012). Mutational analyses reveal overall topology and functional regions of NilB, a bacterial outer membrane protein required for host association in a model of animal-microbe mutualism. J. Bacteriol. 194: 1763-1776.